XMP biosynthesis via salvage pathway in Oleidesulfovibrio alaskensis (strain ATCC BAA-1058 / DSM 17464 / G20) (Desulfovibrio alaskensis)

Class: Purine metabolism

Sub-pathway: XMP from xanthine
Step 1 of 1: Xanthine-guanine phosphoribosyltransferase, gene gpt (Dde_1506), UniProt Q311U1, EC 2.4.2.-, 2.4.2.22
  guanine + 5-phospho-alpha-D-ribose 1-diphosphate => GMP + diphosphate [RHEA:25424]
  xanthine + 5-phospho-alpha-D-ribose 1-diphosphate => XMP + diphosphate [RHEA:10800]
  hypoxanthine + 5-phospho-alpha-D-ribose 1-diphosphate => IMP + diphosphate [RHEA:17973]
  Cofactors: Mg(2+)
  Location: Cell inner membrane; Peripheral membrane protein
  Function: Purine salvage pathway enzyme that catalyzes the transfer of the ribosyl-5-phosphate group from 5-phospho-alpha-D-ribose 1-diphosphate (PRPP) to the N9 position of the 6-oxopurines guanine and xanthine to form the corresponding ribonucleotides GMP (guanosine 5'-monophosphate) and XMP (xanthosine 5'-monophosphate), with the release of PPi. To a lesser extent, also acts on hypoxanthine.
  Evidence for the pathway: by sequence model
